Automatic matches of the figure's words to Homo sapiens gene names (unchecked): SPTLC1, SPTLC2, CLTB, CERS1, GLI3, PPFIA1, FEN1, CSNK2A1, ARMC9

Caption: Synthesis of VLCFAs and LCBs are shown as separate arms, the products of which are linked by ceramide synthase. Relative to phytoceramides produced from PHS, dihydroceramides are typically produced from DHS at minor levels (grey). The mechanism by which Cka2 regulates sphingolipid biosynthesis is unclear (question mark), but has been suggested to involve ceramide synthase (). Complex sphingolipids include additional head groups such as mannose and inositol (not shown). Modified from .
Paper: CRS-MIS in Candida glabrata: sphingolipids modulate echinocandin-Fks interaction. Kelley R. Healey, et al. Mol Microbiol. ;86(2):303-313. PMC3472958, Fig. 1
Pathway figure: CRS-MIS in Candida glabrata: sphingolipids modulate echinocandin-Fks interaction
